Phosphatase: DUSP2 (dual specificity phosphatase 2)
Species: Homo sapiens
Database: DEPOD

Protein substrates and sites (2):
- MAPK1 (mitogen-activated protein kinase 1): (in vivo); PMID 8626452
- MAPK14 (mitogen-activated protein kinase 14): (in vivo); PMID 8626452
